RHEA:43260: 1-hexadecanoyl-2-(5Z,8Z,11Z,14Z-eicosatetraenoyl)-sn-glycero-3-phosphate + H2O = 1-hexadecanoyl-2-(5Z,8Z,11Z,14Z-eicosatetraenoyl)-sn-glycerol + phosphate

Left side:
- 1-hexadecanoyl-2-(5Z,8Z,11Z,14Z-eicosatetraenoyl)-sn-glycero-3-phosphate [1-hexadecanoyl-2-(5Z,8Z,11Z,14Z-eicosatetraenoyl)-sn-glycero-3-phosphate(2−)]: CHEBI:72864; formula C39H67O8P, charge -2; SMILES CCCCC/C=C\C/C=C\C/C=C\C/C=C\CCCC(=O)O[C@H](COC(=O)CCCCCCCCCCCCCCC)COP(=O)([O-])[O-]
- H2O [water]: CHEBI:15377; formula H2O, charge 0; SMILES O
Right side:
- 1-hexadecanoyl-2-(5Z,8Z,11Z,14Z-eicosatetraenoyl)-sn-glycerol [1-palmitoyl-2-arachidonoyl-sn-glycerol]: CHEBI:77096; formula C39H68O5, charge 0; SMILES CCCCC/C=C\C/C=C\C/C=C\C/C=C\CCCC(=O)O[C@@H](CO)COC(=O)CCCCCCCCCCCCCCC
- phosphate [hydrogenphosphate]: CHEBI:43474; formula HO4P, charge -2; SMILES O=P([O-])([O-])O
Reaction SMILES (left to right): CCCCC/C=C\C/C=C\C/C=C\C/C=C\CCCC(=O)O[C@H](COC(=O)CCCCCCCCCCCCCCC)COP(=O)([O-])[O-].[H]O[H]>>CCCCC/C=C\C/C=C\C/C=C\C/C=C\CCCC(=O)O[C@@H](CO)COC(=O)CCCCCCCCCCCCCCC.O=P([O-])([O-])O
Status: approved, chemically balanced.
Gene Ontology function: GO:0008195 phosphatidate phosphatase activity
Specific form of: a 1,2-diacyl-sn-glycero-3-phosphate + H2O = a 1,2-diacyl-sn-glycerol + phosphate (RHEA:27429)

Enzymes curated in Swiss-Prot (2 proteins, 2 organisms):
- Homo sapiens (Human): LPIN1, Phosphatidate phosphatase LPIN1 (Q14693; physiological direction left-to-right; experimental; PMID:20231281)
- Mus musculus (Mouse): Lpin1, Phosphatidate phosphatase LPIN1 (Q91ZP3; physiological direction left-to-right; by similarity)

Literature: PMID:20231281
